Text mining of the figure suggests these Homo sapiens genes: ACRBP, PRKCI, ACR, RAB2A, PDHB, GAPDH, BLZF1, SP1, ICA1, APOA1, CABYR, SOD2, NOS2, RHPN1, GPX4, SUCLA2

Caption: Signaling pathways associated with capacitation-related proteins. The pathway was drawn using Pathway Studio 9.0 after a database search in PubMed. Red denotes the proteins that were abundantly expressed after-capacitation, while blue denotes proteins that were abundantly expressed before-capacitation. At least 8 proteins were implicated in different sperm-specific process among the 10 proteins.
Paper: A comprehensive proteomic approach to identifying capacitation related proteins in boar spermatozoa. Woo-Sung Kwon, et al. BMC Genomics. 2014;15(1):897. PMC4287242, F5
Pathway figure: Signaling pathways associated with capacitation-related proteins
